# CELSR1
Type: protein
Organism: Homo sapiens
Identifier: Q9NYQ6
Protein name: Cadherin EGF LAG seven-pass G-type receptor 1

Curated causal relations that act on it:
1. PLK1 (Serine/threonine-protein kinase PLK1) down-regulates the activity of CELSR1 by phosphorylation.
  Evidence (PMID 26004507; Homo sapiens): In contrast to the non autonomous polarity defects caused by transgenic expression of Celsr1 LLtoAA, Plk1 inhibition did not cause a significant alteration in Celsr1 interphase polarity (XREF_FIG). Plk1 phosphorylates the Celsr1 cytoplasmic domain in vitro .